ACTG1P4 (Homo sapiens): relations recorded in Comparative Toxicogenomics Database

ACTG1P4 is affected by paraoxon [PMID 24413757]; sunitinib [PMID 31533062].